Relations of Homo sapiens GATA3-AS1 in Comparative Toxicogenomics Database, through Pathway Commons

GATA3-AS1 is affected by (+)-catechin [PMID 24763279]; 17beta-estradiol [PMID 31614463]; aldehyde [PMID 25014914]; benzo[a]pyrene [PMID 27901495]; butanal [PMID 26079696]; pentanal [PMID 26079696]; propanal [PMID 26079696]; sodium arsenite [PMID 29301061]; triclosan [PMID 30510588].